# ALDH1A3
Organism: Homo sapiens

Complexes listed under this subunit:
1. atRetinoicAcid_byALDH1A3: ALDH1A3 x8 [CellChatDB, CellPhoneDB, PDB; PDB:7qk7, PDB:5fhz, PDB:6s6w, PDB:7a6q, PDB:7qk9, PDB:6try, PDB:7qk8, PDB:6tgw]